MFSD2A: pathway-derived functional interactions
Reactome functional interaction network. Organism: Homo sapiens.

MFSD2A is acted on by [expression control] NR3C1.